FOXO3B (Homo sapiens): relations recorded in Comparative Toxicogenomics Database

FOXO3B is affected by T-2 toxin [PMID 34581912]; paracetamol [PMID 29067470]; sunitinib [PMID 31533062]; valproic acid [PMID 19101580].